Causal activity model. Organism: Danio rerio.

1. activity of adgrl3.1 [mutant phenotype: PMID 37783687]
   is causally upstream of or within habituation [mutant phenotype: PMID 37783687]
2. activity of adgrl3.1 [mutant phenotype: PMID 37783687]
   is causally upstream of or within locomotory exploration behavior [mutant phenotype: PMID 37783687]

Gene products: adgrl3.1

Model: Locomotory exploration behavior enabled by adgrl3.1 Drer